One subsystem of Published model iPP668, a genome-scale metabolic model of an organism that the file does not name: 45 reactions.
The model file names no subsystems; reactions are grouped by the subsystem or pathway that their identifiers have in BiGG, VMH, KEGG or MetaCyc, so a group may be only a fragment of its pathway.

- chor + gln-L → 4adcho + glu-L in the cytoplasm. 4-amino-4-deoxychorismate synthase (EC 2.6.1.85), no gene assigned.
- 4adcho → 4abz + h + pyr in the cytoplasm. 4-aminobenzoate synthase (EC 4.1.3.38), no gene assigned.
- atp + dhpt + glu-L → adp + dhf + h + pi in the cytoplasm. Dihydrofolate synthase (EC 6.3.2.12, 6.3.2.17), no gene assigned.
- atp + cys-L + glu-L → adp + glucys + h + pi in the cytoplasm. Gamma-glutamylcysteine synthetase (EC 6.3.2.2), no gene assigned.
- atp + glucys + gly → adp + gthrd + h + pi in the cytoplasm. Glutathione synthetase (EC 6.3.2.3), no gene assigned.
- atp + glu-L + trnaglu → amp + glutrna + ppi in the cytoplasm. Glutamyl-tRNA synthetase (EC 6.1.1, 6.1.1.17, 6.1.1.24), no gene assigned.
- glu-L + ohpb ⇌ akg + phthr in the cytoplasm. O-Phospho-4-hydroxy-L-threonine:2-oxoglutarate aminotransferase (EC 2.6.1.52), no gene assigned.
- h2o + phthr → 4hthr + pi in the cytoplasm. 4-Hydroxy-L-threonine synthase (EC 4.2.3, 4.2.3.1), no gene assigned.
- chor → 4hbz + pyr in the cytoplasm. Chorismate pyruvate lyase (EC 4.1.3.40), no gene assigned.
- ru5p-D → db4p + for + h in the cytoplasm. 3,4-Dihydroxy-2-butanone-4-phosphate synthase (EC 4.1.99.12), no gene assigned.
- 4r5au + db4p → dmlz + 2 h2o + pi in the cytoplasm. Riboflavin synthase (EC 2.5.1.78, 2.5.1.9), no gene assigned.
- 2 dmlz → 4r5au + ribflv in the cytoplasm. Riboflavin synthase (EC 2.5.1.9), no gene assigned.
- atp + ribflv → adp + fmn + h in the cytoplasm. Riboflavin kinase (EC 2.7.1.26), no gene assigned.
- atp + fmn + h → fad + ppi in the cytoplasm. FMN adenylyltransferase (EC 2.7.7.2), no gene assigned.
- dhpmp + h2o → dhnpt + pi in the cytoplasm. Dihydroneopterin monophosphate dephosphorylase (EC 3.6.1, 3.6.1.-), no gene assigned.
- gtp + h2o → ahdt + for + h in the cytoplasm. GTP cyclohydrolase I (EC 3.5.4.16), no gene assigned.
- 4mhetz + atp → 4mpetz + adp + h in the cytoplasm. Hydroxyethylthiazole kinase (EC 2.7.1.50), no gene assigned.
- 2mahmp + 4mpetz + h → ppi + thmmp in the cytoplasm. Thiamine-phosphate diphosphorylase (EC 2.5.1.3), no gene assigned.
- 4ahmmp + atp → 4ampm + adp + h in the cytoplasm. Hydroxymethylpyrimidine kinase (ATP) (EC 2.7.1.49), no gene assigned.
- 4ampm + atp → 2mahmp + adp in the cytoplasm. Phosphomethylpyrimidine kinase (EC 2.7.4.7), no gene assigned.
- ipdp ⇌ dmpp in the cytoplasm. Isopentenyl-diphosphate D-isomerase (EC 5.3.3.2), no gene assigned.
- dmpp + ipdp → grdp + ppi in the cytoplasm. Dimethylallyltranstransferase (EC 2.5.1.1), no gene assigned.
- grdp + ipdp → frdp + ppi in the cytoplasm. Geranyltranstransferase (EC 2.5.1.10), no gene assigned.
- 3mob + h2o + mlthf → 2dhp + thf in the cytoplasm. 3-methyl-2-oxobutanoate hydroxymethyltransferase (EC 2.1.2.11), no gene assigned.
- 2dhp + h + nadph → nadp + pant-R in the cytoplasm. 2-dehydropantoate 2-reductase (EC 1.1.1.169), no gene assigned.
- ala-B + atp + pant-R → amp + h + pnto-R + ppi in the cytoplasm. Pantothenate synthase (EC 6.3.2.1), no gene assigned.
- atp + pnto-R → 4ppan + adp + h in the cytoplasm. Pantothenate kinase (EC 2.7.1.33), no gene assigned.
- 4ppan + ctp + cys-L → 4ppcys + cmp + h + ppi in the cytoplasm. Phosphopantothenate-cysteine ligase (EC 6.3.2.5), no gene assigned.
- 4ppcys + h → co2 + pan4p in the cytoplasm. Phosphopantothenoylcysteine decarboxylase (EC 4.1.1.36), no gene assigned.
- atp + h + pan4p → dpcoa + ppi in the cytoplasm. Pantetheine-phosphate adenylyltransferase (EC 2.7.7.3), no gene assigned.
- atp + dpcoa → adp + coa + h in the cytoplasm. Dephospho-CoA kinase (EC 2.7.1.24), no gene assigned.
- atp + nad → adp + h + nadp in the cytoplasm. NAD kinase (EC 2.7.1.23), no gene assigned.
- atp + dnad + nh4 → amp + h + nad + ppi in the cytoplasm. NAD synthase (nh3) (EC 6.3.1.5, 6.3.5.1), no gene assigned.
- 2 h + prpp + quln → co2 + nicrnt + ppi in the cytoplasm. Nicotinate-nucleotide diphosphorylase (carboxylating) (EC 2.4.2.19), no gene assigned.
- 5aprbu + h2o → 4r5au + pi in the cytoplasm. Pyrimidine phosphatase (EC 3.1.3.-, 3.1.3.104), no gene assigned.
- 2 5aop → 2 h2o + h + ppbng in the cytoplasm. Porphobilinogen synthase (EC 4.2.1.24), no gene assigned.
- h2o + 4 ppbng → hmbil + 4 nh4 in the cytoplasm. Hydroxymethylbilane synthase (EC 2.5.1.61, 4.3.1.8), no gene assigned.
- hmbil → h2o + uppg3 in the cytoplasm. Uroporphyrinogen-III synthase (EC 4.2.1.75), no gene assigned.
- 2 amet + uppg3 → 2 ahcys + dscl + h in the cytoplasm. Uroporphyrinogen methyltransferase (EC 2.1.1.107), no gene assigned.
- 4 h + uppg3 → 4 co2 + cpppg3 in the cytoplasm. Uroporphyrinogen decarboxylase (uroporphyrinogen III) (EC 4.1.1.37), no gene assigned.
- cpppg3 + 2 h + o2 → 2 co2 + 2 h2o + pppg9 in the cytoplasm. Coproporphyrinogen oxidase (O2 required) (EC 1.3.3.3), no gene assigned.
- h2o + o2 + pyam5p → h2o2 + nh4 + pydx5p in the cytoplasm. Pyridoxamine 5'-phosphate oxidase (EC 1.4.3.5), no gene assigned.
- atp + rnam → adp + h + nmn in the cytoplasm. Ribosylnicotinamide kinase (EC 2.7.1.22), no gene assigned.
- atp + h + nmn → nad + ppi in the cytoplasm. Nicotinamide-nucleotide adenylyltransferase (EC 2.7.7.1, 2.7.7.18), no gene assigned.
- fe2 + scl → 3 h + sheme in the cytoplasm. Sirohydrochlorin ferrochelatase (EC 4.99.1.4), no gene assigned.

Subsystem: Cofactor and Prosthetic Group Biosynthesis